DONSON: pathway-derived functional interactions
Reactome functional interaction network. Organism: Homo sapiens.

- DONSON is acted on by [expression control] E2F1.